Sgms1os1 (MGI:MGI:1914438)
Organism: Mus musculus
Type: Gene Ontology causal activity model

Annotated activities:
- Sgms1os1 acts causally upstream of or within positive regulation of gene expression [PMID 24101522]
- Sgms1os1 acts causally upstream of or within negative regulation of gene expression [PMID 24101522]
- Sgms1os1 acts causally upstream of or within positive regulation of myelination [PMID 24101522]
- Sgms1os1 acts causally upstream of or within RNA stabilization [PMID 24101522]